Betaine degradation in Pongo abelii (Sumatran orangutan) (Pongo pygmaeus abelii)

Class: Amine and polyamine degradation

Sub-pathway: sarcosine from betaine
Step 1 of 2: Betaine--homocysteine S-methyltransferase 1, gene BHMT, UniProt Q5RFG2, EC 2.1.1.5
  L-homocysteine + glycine betaine => N,N-dimethylglycine + L-methionine [RHEA:22336]
  Cofactors: Zn(2+)
  Location: Cytoplasm, cytosol. Nucleus
  Function: Involved in the regulation of homocysteine metabolism. Converts betaine and homocysteine to dimethylglycine and methionine, respectively. This reaction is also required for the irreversible oxidation of choline.
